MRPL45: innate immunity interactions
Curated in InnateDB. Organism: Homo sapiens.

- TRIM23 interacts with MRPL45 (physical association). two hybrid, PMID 25416956